Organism: Shewanella frigidimarina (strain NCIMB 400)

Member: Glucans biosynthesis protein G, gene opgG (Sfri_3848), UniProt Q07WE1
  Location: Periplasm
  Function: Involved in the biosynthesis of osmoregulated periplasmic glucans (OPGs).
  Evidence for the pathway: by sequence model

Pathway: osmoregulated periplasmic glucan (OPG) biosynthesis (glycan metabolism) in Shewanella frigidimarina (strain NCIMB 400).
